Transcriptomic differences between OVCAR3 and SKOV3 and PCA after interaction with the mesenchymal cells
Mesenchymal cell interaction with ovarian cancer cells induces a background dependent pro-metastatic transcriptomic profile. Raphael Lis, et al. J Transl Med. 2014;12:59-59. PMC4132214, Figure 1

Transcriptomic differences between OVCAR3 and SKOV3 and PCA after interaction with the mesenchymal cells. A. Ingenuity pathway analysis network obtained when the differentially regulated genes genes between SKOV3 and OVCAR3 were overlaid on the gene list related to mesenchymal phenotype. Genes in green are over-expressed by at least 5 fold in SKOV3, genes in red are over-expressed in OVCAR3 (by at least 5 folds). B. PCA analysis for the ovarian cancer cells lines alone or post-contact with the Mesenchymal cells.

Text mining of the figure suggests these Homo sapiens genes: ERBB3, EDN1, TIMP2, NRP1, TSC22D3, ERBB2, RUNX2, BDNF, TWIST1, SHOX2, CDKN2A, CEBPD, SNAI2, DKK1, PC
